One subsystem of iCN900, a genome-scale metabolic model of Clostridioides difficile 630: 75 reactions and 46 genes.

1. ASPCMY
   L-Aspartate + Carbamoyl phosphate -> H+ + N-carbamoyl-L-aspartate + Phosphate  (cytosol)
   Genes: pyrB [CD630_01840]

2. DHNCM
   (S)-Dihydroorotate + H2O <-> H+ + N-carbamoyl-L-aspartate  (cytosol)
   Genes: pyrC [CD630_15260]

3. DCMP deaminase, EC 3.5.4.12
   DCMP + H2O + H+ -> DUMP + Ammonium  (cytosol)
   Genes: CD630_34770 or CD630_18990
   Rhea 22925, 22927; KEGG R01663; MetaNetX MNXR97185

4. Uridylate kinase (dUMP), EC 2.7.4.13, 2.7.4.4, 2.7.4.9
   ATP + DUMP -> ADP + DUDP  (cytosol)
   Genes: CD630_33500
   Rhea 30658, 30655; KEGG R02098; MetaNetX MNXR105160

5. Nucleoside-diphosphate kinase (ATP:dUDP), EC 2.7.4.6
   ATP + DUDP -> ADP + DUTP  (cytosol)
   Rhea 28584, 28583; KEGG R02331; MetaNetX MNXR101938

6. DUTP diphosphatase, EC 3.6.1.-, 3.6.1.23, 3.6.1.9
   DUTP + H2O -> DUMP + H+ + Diphosphate  (cytosol)
   Genes: dut [CD630_24030]
   Rhea 10251, 10249; KEGG R02100; MetaNetX MNXR97822

7. Thymidylate synthase (FAD dependent), EC 2.1.1.148
   DUMP + H+ + 5,10-Methylenetetrahydrofolate + NADPH -> DTMP + NADP+ + 5,6,7,8-Tetrahydrofolate  (cytosol)
   Genes: thyX [CD630_00540]
   Rhea 29045, 29046; KEGG R06613; MetaNetX MNXR104890

8. 5'-nucleotidase (dTMP), EC 3.1.3.35, 3.1.3.89, 3.1.3.5
   DTMP + H2O -> Phosphate + Thymidine  (cytosol)
   Rhea 11081, 11083; KEGG R01569; MetaNetX MNXR102035

9. Thymidine phosphorylase, EC 2.4.2.4, 2.4.2.2
   Phosphate + Thymidine <-> 2-Deoxy-D-ribose 1-phosphate + Thymine  (cytosol)
   Genes: pdp [CD630_12250]
   Rhea 16040, 16038; KEGG R01570; MetaNetX MNXR104887

10. Dihydrothymin dehydrogenase (NADP), EC 1.3.1.2
   H+ + NADPH + Thymine -> 5,6-Dihydrothymine + NADP+  (cytosol)
   MetaNetX MNXR97815

11. Dihydropyrimidinase (dihydrothymine), EC 3.5.2.2
   5,6-Dihydrothymine + H2O -> 3-Ureidoisobutyrate + H+  (cytosol)
   Genes: CD630_20830 or CD630_31780
   Rhea 37335, 37336; MetaNetX MNXR97433

12. Beta-ureidopropionase (D-3-amino-isobutanoate forming)
   3-Ureidoisobutyrate + H2O + 2 H+ -> D-3-Amino-isobutanoate + CO2 + Ammonium  (cytosol)
   Genes: CD630_04870
   MetaNetX MNXR96346

13. Thymidine kinase (ATP:thymidine), EC 2.7.1.145, 2.7.1.21
   ATP + Thymidine -> ADP + DTMP + H+  (cytosol)
   Rhea 19130, 19132; KEGG R01567; MetaNetX MNXR104885

14. DTMP kinase, EC 2.7.4.13, 2.7.4.12, 2.7.4.9
   ATP + DTMP -> ADP + DTDP  (cytosol)
   Genes: tmk [CD630_35500]
   Rhea 13520, 13518; KEGG R02094; MetaNetX MNXR97804

15. Nucleoside-diphosphate kinase (ATP:dTDP), EC 2.7.4.6
   ATP + DTDP -> ADP + DTTP  (cytosol)
   Rhea 27682, 27684; KEGG R02093; MetaNetX MNXR101937

16. DTTP:cytidine 5'-phosphotransferase, EC 2.7.1.48
   Cytidine + DTTP -> CMP + DTDP + H+  (cytosol)
   Genes: CD630_05570
   KEGG R02096; MetaNetX MNXR97808

17. DTTP:uridine 5'-phosphotransferase, EC 2.7.1.48
   DTTP + Uridine -> DTDP + H+ + UMP  (cytosol)
   Genes: CD630_05570
   KEGG R02097; MetaNetX MNXR97811

18. UMP kinase, EC 2.7.4.4, 2.7.4.22, 2.7.4.14
   ATP + UMP -> ADP + UDP  (cytosol)
   Genes: pyrH [CD630_21380]
   Rhea 24400, 24402; KEGG R00158; MetaNetX MNXR105118

19. Thymidylate synthase, EC 2.1.1.45
   DUMP + 5,10-Methylenetetrahydrofolate -> 7,8-Dihydrofolate + DTMP  (cytosol)
   Rhea 12106, 12104; KEGG R02101; MetaNetX MNXR104889

20. DUTP:uridine 5'-phosphotransferase, EC 2.7.1.48
   DUTP + Uridine -> DUDP + H+ + UMP  (cytosol)
   Genes: CD630_05570
   KEGG R02332; MetaNetX MNXR97823

21. DUTP:cytidine 5'-phosphotransferase, EC 2.7.1.48
   Cytidine + DUTP -> CMP + DUDP + H+  (cytosol)
   Genes: CD630_05570
   KEGG R02372; MetaNetX MNXR97821

22. PURGL
   H2O + Pseudouridine 5-phosphate -> 2 H+ + Alpha-D-Ribose 5-phosphate + Uracil  (cytosol)
   Genes: truA1 [CD630_01030] or CD630_10600 or rluB [CD630_20500] or CD630_25960 or rluA [CD630_04050]

23. Dihydrouracil dehydrogenase (NADP), EC 1.3.1.2
   H+ + NADPH + Uracil -> 5,6-dihydrouracil + NADP+  (cytosol)
   Rhea 18094, 18095; KEGG R00978; MetaNetX MNXR97814

24. Dihydropyrimidinase, EC 3.5.2.2
   5,6-dihydrouracil + H2O -> N-Carbamoyl-beta-alanine  (cytosol)
   Genes: CD630_20830 or CD630_31780 or CD630_17180
   Rhea 16121, 16122; KEGG R02269; MetaNetX MNXR97432

25. Beta-ureidopropionase, EC 3.5.1.6
   N-Carbamoyl-beta-alanine + H2O + H+ -> Beta-Alanine + CO2 + Ammonium  (cytosol)
   Genes: CD630_04870
   Rhea 11185, 11187; KEGG R00905; MetaNetX MNXR96347

26. Uracil phosphoribosyltransferase, EC 2.4.2.9
   5-Phospho-alpha-D-ribose 1-diphosphate + Uracil -> Diphosphate + UMP  (cytosol)
   Genes: pyrR [CD630_25950] or upp [CD630_34790]
   Rhea 13018, 13019; KEGG R00966; MetaNetX MNXR105142

27. Cytidylate kinase (CMP), EC 2.7.4.25, 2.7.4.14
   ATP + CMP -> ADP + CDP  (cytosol)
   Genes: cmk [CD630_18160]
   Rhea 11603, 11601; KEGG R00512; MetaNetX MNXR97047

28. Pyruvate kinase(4), EC 2.7.1.40
   CDP + H+ + Phosphoenolpyruvate -> CTP + Pyruvate  (cytosol)
   Genes: pyk [CD630_33940]
   KEGG R00572; MetaNetX MNXR103373

29. Nucleoside-triphosphatase (CTP), EC 3.6.1.5, 3.6.1.15
   CTP + H2O -> CDP + H+ + Phosphate  (cytosol)
   Genes: rph [CD630_33080]
   Rhea 29389, 29387; KEGG R00569; MetaNetX MNXR102045

30. Ribonucleoside-diphosphate reductase (CDP), EC 1.17.4.1
   CDP + Reduced thioredoxin -> DCDP + H2O + Oxidized thioredoxin  (cytosol)
   Genes: (nrdE [CD630_29950] and nrdF [CD630_29940]) or CD630_12610
   KEGG R02024; MetaNetX MNXR104064

31. Nucleoside-diphosphate kinase (ATP:dCDP), EC 2.7.4.6
   ATP + DCDP -> ADP + DCTP  (cytosol)
   Rhea 27678, 27681; KEGG R02326; MetaNetX MNXR101939

32. DCTP:cytidine 5'-phosphotransferase, EC 2.7.1.48
   Cytidine + DCTP -> CMP + DCDP + H+  (cytosol)
   Genes: CD630_05570
   KEGG R02371; MetaNetX MNXR97200

33. DCTP:uridine 5'-phosphotransferase, EC 2.7.1.48
   DCTP + Uridine -> DCDP + H+ + UMP  (cytosol)
   Genes: CD630_05570
   KEGG R02327; MetaNetX MNXR97206

34. DCTP deaminase, EC 3.5.4.13
   DCTP + H2O + H+ -> DUTP + Ammonium  (cytosol)
   Genes: CD630_34770
   Rhea 22683, 22681; KEGG R02325; MetaNetX MNXR97201

35. Thioredoxin reductase (NADPH), EC 1.8.1.9, 1.6.4.5
   H+ + NADPH + Oxidized thioredoxin -> NADP+ + Reduced thioredoxin  (cytosol)
   Genes: trxB [CD630_16910] or trxB2 [CD630_21170] or trxB3 [CD630_23560]
   KEGG R02016; MetaNetX MNXR104766

36. Ribonucleoside-diphosphate reductase (UDP), EC 1.17.4.1
   Reduced thioredoxin + UDP -> DUDP + H2O + Oxidized thioredoxin  (cytosol)
   Genes: (nrdE [CD630_29950] and nrdF [CD630_29940]) or CD630_12610
   KEGG R02018; MetaNetX MNXR104066

37. Nucleoside-diphosphate kinase (ATP:CDP), EC 2.7.4.6
   ATP + CDP -> ADP + CTP  (cytosol)
   Rhea 25240, 25239; KEGG R00570; MetaNetX MNXR101936

38. Nucleoside triphosphate pyrophosphorylase (ctp), EC 3.6.1.8, 3.6.1.9, 3.6.1.65
   CTP + H2O -> CMP + H+ + Diphosphate  (cytosol)
   Rhea 27765, 27763; KEGG R00515; MetaNetX MNXR102053

39. RNTR3_2
   CTP + Reduced FMN -> DCTP + FMN + H2O  (cytosol)
   Genes: nrdD [CD630_01080]

40. CDP phosphohydrolase, EC 3.6.1.6, 3.6.1.5
   CDP + H2O -> CMP + H+ + Phosphate  (cytosol)
   KEGG R00514; MetaNetX MNXR96559

41. Cytosine deaminase, EC 3.5.4.1
   Cytosine + H2O + H+ -> Ammonium + Uracil  (cytosol)
   Genes: tadA [CD630_00150]
   Rhea 20605, 20606; KEGG R00974; MetaNetX MNXR96927

42. Carbamoyl-phosphate synthase (glutamine-hydrolysing), EC 6.3.5.5
   2 ATP + L-Glutamine + H2O + Bicarbonate -> 2 ADP + Carbamoyl phosphate + L-Glutamate + 2 H+ + Phosphate  (cytosol)
   Genes: (carB1 [CD630_35880] and carA [CD630_35890]) or (CD630_358801 and CD630_358802 and carA [CD630_35890]) or (carB1 [CD630_35880] and carA1 [CD630_35910]) or (CD630_358801 and CD630_358802 and carA1 [CD630_35910])
   Rhea 18635, 18633; KEGG R00575; MetaNetX MNXR96485

43. Aspartate carbamoyltransferase, EC 2.1.3.2
   L-Aspartate + Carbamoyl phosphate -> N-Carbamoyl-L-aspartate + H+ + Phosphate  (cytosol)
   Genes: carB1 [CD630_35880]
   Rhea 20015, 20014; KEGG R01397; MetaNetX MNXR96080

44. Dihydroorotase, EC 3.5.2.3
   N-Carbamoyl-L-aspartate + H+ -> (S)-Dihydroorotate + H2O  (cytosol)
   Genes: pyrC [CD630_15260] or CD630_36430
   Rhea 24296, 24298; KEGG R01993; MetaNetX MNXR97428

45. Dihydoorotic acid dehydrogenase (quinone8)
   (S)-Dihydroorotate + Ubiquinone-8 -> Orotate + Ubiquinol-8  (cytosol)
   Genes: (pyrD [CD630_01860] and pyrK [CD630_01850]) or (pyrK [CD630_01850] and pyrD1 [CD630_20770]) or (pyrK [CD630_01850] and pyrD2 [CD630_31790])
   Rhea 28689, 28688; MetaNetX MNXR97418

46. Orotate phosphoribosyltransferase, EC 2.4.2.10
   Orotate + 5-Phospho-alpha-D-ribose 1-diphosphate -> Orotidine 5'-phosphate + Diphosphate  (cytosol)
   Genes: pyrE [CD630_01870]
   Rhea 10381, 10383; KEGG R01870; MetaNetX MNXR102231

47. Orotidine-5'-phosphate decarboxylase, EC 4.1.1.23
   H+ + Orotidine 5'-phosphate -> CO2 + UMP  (cytosol)
   Genes: pyrF [CD630_35920]
   Rhea 11597, 11599; KEGG R00965; MetaNetX MNXR102190

48. Nucleoside diphosphatase  UDP, EC 3.6.1.6, 3.6.1.5, 3.1.3.2, 3.6.1.9
   H2O + UDP -> H+ + Phosphate + UMP  (cytosol)
   KEGG R00155; MetaNetX MNXR101931

49. Nucleoside-diphosphate kinase (ATP:UDP), EC 2.7.4.6
   ATP + UDP -> ADP + UTP  (cytosol)
   Rhea 25101, 25098; KEGG R00156; MetaNetX MNXR101935

50. RNTR4_2
   Reduced FMN + UTP -> DUTP + FMN + H2O  (cytosol)
   Genes: nrdD [CD630_01080]

51. UTP:uridine 5'-phosphotransferase, EC 2.7.1.48
   Uridine + UTP -> H+ + UDP + UMP  (cytosol)
   Genes: CD630_05570
   KEGG R00967; MetaNetX MNXR105177

52. CTP synthase (glutamine), EC 6.3.4.2
   ATP + L-Glutamine + H2O + UTP -> ADP + CTP + L-Glutamate + 2 H+ + Phosphate  (cytosol)
   Rhea 26427, 26429; KEGG R00573; MetaNetX MNXR96945

53. UTP:cytidine 5'-phosphotransferase, EC 2.7.1.48
   Cytidine + UTP -> CMP + H+ + UDP  (cytosol)
   Genes: CD630_05570
   KEGG R00516; MetaNetX MNXR105173

54. Nucleoside-triphosphatase (UTP), EC 3.6.1.39, 3.6.1.5, 3.1.3.2, 3.6.1.15
   H2O + UTP -> H+ + Phosphate + UDP  (cytosol)
   KEGG R00159; MetaNetX MNXR101933

55. 5'-nucleotidase (dCMP), EC 3.1.3.5, 3.1.3.89
   DCMP + H2O <-> Deoxycytidine + Phosphate  (cytosol)
   Rhea 29364, 29365; KEGG R01664; MetaNetX MNXR102033

56. Deoxycytidine deaminase, EC 3.5.4.5
   Deoxycytidine + H2O + H+ -> Deoxyuridine + Ammonium  (cytosol)
   Genes: CD630_34770
   Rhea 13436, 13434; KEGG R02485; MetaNetX MNXR97207

57. Deoxyuridine phosphorylase, EC 2.4.2.3, 2.4.2.1, 2.4.2.4, 2.4.2.2
   Deoxyuridine + Phosphate -> 2-Deoxy-D-ribose 1-phosphate + Uracil  (cytosol)
   Genes: pdp [CD630_12250]
   Rhea 22825, 22824; KEGG R02484; MetaNetX MNXR97818

58. CPS_1
   ATP + H+ + Bicarbonate + Ammonium -> ADP + Carbamoyl phosphate + Phosphate  (cytosol)
   Genes: (carB1 [CD630_35880] and carA [CD630_35890]) or (CD630_358801 and CD630_358802 and carA [CD630_35890]) or (carB1 [CD630_35880] and carA1 [CD630_35910]) or (CD630_358801 and CD630_358802 and carA1 [CD630_35910]) Closed in the default model.

59. Pyruvate kinase(2), EC 2.7.1.40
   H+ + Phosphoenolpyruvate + UDP -> Pyruvate + UTP  (cytosol)
   Genes: pyk [CD630_33940]
   KEGG R00659; MetaNetX MNXR103372

60. Cytidylate kinase (dCMP), EC 2.7.4.13, 2.7.4.14, 2.7.4.25
   ATP + DCMP -> ADP + DCDP  (cytosol)
   Genes: cmk [CD630_18160]
   Rhea 25096, 25094; KEGG R01665; MetaNetX MNXR97053

61. Cytidine deaminase, EC 3.5.4.5
   Cytidine + H2O + H+ -> Ammonium + Uridine  (cytosol)
   Genes: cdd [CD630_24380]
   Rhea 16069, 16070; KEGG R01878; MetaNetX MNXR97039

62. Uridine hydrolase, EC 3.2.2.3
   H2O + Uridine -> D-Ribose + Uracil  (cytosol)
   Rhea 15580, 15578; KEGG R01080; MetaNetX MNXR105161

63. DGTP:uridine 5'-phosphotransferase, EC 2.7.1.48
   DGTP + Uridine -> DGDP + H+ + UMP  (cytosol)
   Genes: CD630_05570
   KEGG R01880; MetaNetX MNXR97351

64. Pyrimidine-nucleoside phosphorylase (uracil), EC 2.4.2.3, 2.4.2.2
   Phosphate + Uridine -> Alpha-D-Ribose 1-phosphate + Uracil  (cytosol)
   Genes: pdp [CD630_12250]
   Rhea 24391, 24388; KEGG R01876; MetaNetX MNXR103377

65. Pyrimidine-nucleoside phosphorylase (cytosine), EC 2.4.2.2
   Cytosine + Alpha-D-Ribose 1-phosphate <-> Cytidine + Phosphate  (cytosol)
   Genes: pdp [CD630_12250]
   KEGG R02296; MetaNetX MNXR103376

66. DATP:cytidine 5'-phosphotransferase, EC 2.7.1.48
   Cytidine + DATP -> CMP + DADP + H+  (cytosol)
   Genes: CD630_05570
   KEGG R01548; MetaNetX MNXR97172

67. DGTP:cytidine 5'-phosphotransferase, EC 2.7.1.48
   Cytidine + DGTP -> CMP + DGDP + H+  (cytosol)
   Genes: CD630_05570
   KEGG R02091; MetaNetX MNXR97326

68. ATP:cytidine 5'-phosphotransferase, EC 2.7.1.48, 2.7.1.213
   ATP + Cytidine -> ADP + CMP + H+  (cytosol)
   Genes: CD630_05570
   Rhea 24675, 24676; KEGG R00513; MetaNetX MNXR97041

69. Cytidine kinase (GTP), EC 2.7.1.48, 2.7.1.213
   Cytidine + GTP -> CMP + GDP + H+  (cytosol)
   Genes: CD630_05570
   Rhea 28165, 28164; KEGG R00517; MetaNetX MNXR97042

70. ITP:cytidine 5'-phosphotransferase, EC 2.7.1.48
   Cytidine + ITP -> CMP + H+ + IDP  (cytosol)
   Genes: CD630_05570
   KEGG R00962; MetaNetX MNXR100885

71. Pyruvate kinase(5), EC 2.7.1.40
   H+ + IDP + Phosphoenolpyruvate -> ITP + Pyruvate  (cytosol)
   Genes: pyk [CD630_33940]
   KEGG R00724; MetaNetX MNXR103374

72. Uridine kinase (ITP:Uridine), EC 2.7.1.48
   ITP + Uridine -> H+ + IDP + UMP  (cytosol)
   Genes: CD630_05570
   KEGG R00970; MetaNetX MNXR105164

73. Uridine kinase  ATPUridine, EC 2.7.1.48, 2.7.1.213
   ATP + Uridine -> ADP + H+ + UMP  (cytosol)
   Genes: CD630_05570
   Rhea 16828, 16826; KEGG R00964; MetaNetX MNXR105162

74. Uridine kinase (GTP:Uridine), EC 2.7.1.48
   GTP + Uridine -> GDP + H+ + UMP  (cytosol)
   Genes: CD630_05570
   Rhea 27650, 27651; KEGG R00968; MetaNetX MNXR105163

75. DATP:uridine 5'-phosphotransferase, EC 2.7.1.48
   DATP + Uridine -> DADP + H+ + UMP  (cytosol)
   Genes: CD630_05570
   KEGG R01549; MetaNetX MNXR97177

Genes: pyrB, CD630_34770, CD630_18990, trxB, trxB2, trxB3, truA1, CD630_10600, rluB, CD630_25960, rluA, cdd, CD630_05570, pyrC, CD630_33500, nrdD, CD630_04870, nrdE, nrdF, CD630_12610, pyk, cmk, pyrE, CD630_20830, CD630_31780, CD630_17180, pyrH, carB1, pdp, rph, tadA, pyrD, pyrK, pyrD1, pyrD2, carA, CD630_358801, CD630_358802, carA1, thyX, CD630_36430, dut, tmk, pyrR, upp, pyrF

Subsystem: Pyrimidine metabolism